2-deoxy-scyllo-inosamine:S-adenosyl-L-methionine 1-oxidoreductase
KEGG reaction R08893

## Equation
2-Deoxy-scyllo-inosamine + S-Adenosyl-L-methionine <=> 3-Amino-2,3-dideoxy-scyllo-inosose + L-Methionine + 5'-Deoxyadenosine

## Compounds
S-Adenosyl-L-methionine (C00019, C15H22N6O5S)
L-Methionine (C00073, C5H11NO2S)
5'-Deoxyadenosine (C05198, C10H13N5O3)
2-Deoxy-scyllo-inosamine (C17580, C6H13NO4)
3-Amino-2,3-dideoxy-scyllo-inosose (C17581, C6H11NO4)

## Substrate-product pairs
S-Adenosyl-L-methionine / L-Methionine (RC00021)
2-Deoxy-scyllo-inosamine / 3-Amino-2,3-dideoxy-scyllo-inosose (RC00154)

## Pathways
Neomycin, kanamycin and gentamicin biosynthesis (map00524)
Biosynthesis of secondary metabolites (map01110)

## Enzymes
2-deoxy-scyllo-inosamine dehydrogenase (AdoMet-dependent) (EC 1.1.99.38)

## Orthologs
2-deoxy-scyllo-inosamine dehydrogenase (SAM-dependent) (btrN, K13549)

## Comment
radical SAM 2-deoxy-scyllo-inosamine dehydrogenase

## Cross-references
RHEA: 34278
